The VasX Toxin (VasX) Family (TC 1.C.131)

Transporter Classification Database family. Class 1: Channels/Pores; subclass 1.C: Pore-Forming Toxins (Proteins and Peptides). 8 transport systems.

1.C.131.1.1  A secreted lipid binding protein of 1085 aas and 5 - 6 TMSs, VasX. Essential for killing of Dictyostelium discoideum (Miyata et al. 2011). It is a pore-forming toxin (Durand et al. 2014). It is a T6SS effector and may have a structure resembling that of Colicin Ia (Russell et al. 2014). VasW (295 aas, possibly with a C-terminal TMS) is an accessory protein for VasX (Miyata et al. 2013). The TsiV2 immunity protein (242 aas and 3 or 4 TMSs) protects against VasX. Its gene is adjacent to the vasX gene, and its promoter is within the vasX gene, clearly suggesting a common functional role to counteract the function of VasX (Miyata et al. 2013).
  Example: VasX of Vibrio cholerae [Proteobacteria]
  Proteins: vasX (Q9KNE5) - Toxin VasX - Vibrio cholerae serotype O1 (strain ATCC 39315 / El Tor Inaba N16961) - 4 TMS; vasW (Q9KNE6) - Accessory protein VasW - Vibrio cholerae serotype O1 (strain ATCC 39315 / El Tor Inaba N16961); tsiV2 (Q9KNE4) - Immunity protein TsiV2 - Vibrio cholerae serotype O1 (strain ATCC 39315 / El Tor Inaba N16961) - 3 TMS

1.C.131.1.2  Uncharacterized protein of 1174 aas and 6 putative TMSs. May be a pore-forming toxin (Durand et al. 2014).
  Example: UP of Pseudomonas aeruginosa [Proteobacteria]
  Protein: Q02E98 - Uncharacterized protein - Pseudomonas aeruginosa (strain UCBPP-PA14) - 6 TMS

1.C.131.1.3  Uncharacterized protein of 955 aas.
  Example: UP of Marinobacter manganoxydans [Proteobacteria]
  Protein: G6YX28 - Putative uncharacterized protein - Marinobacter manganoxydans MnI7-9 - 6 TMS

1.C.131.1.4  Uncharacterized protein of 1165 aas.
  Example: UP of Vibrio coralliilyticus [Proteobacteria]
  Protein: C9NSW5 - Membrane protein putative - Vibrio coralliilyticus (strain ATCC BAA-450 / DSM 19607 / LMG 20984 / YB1) - 6 TMS

1.C.131.1.5  Uncharacterized protein of 1142 aas
  Example: UP of Pseudomonas syringae [Proteobacteria]
  Protein: Q885D1 - Membrane protein, putative - Pseudomonas syringae pv. tomato (strain DC3000) - 4 TMS

1.C.131.2.1  Uncharacterized protein of 1007 aas and 6 putative TMSs. May form pores in membranes (Durand et al. 2014).
  Example: UP of Burkholderia thailandensis [Proteobacteria]
  Protein: Q2SV43 - Uncharacterized protein - Burkholderia thailandensis (strain E264 / ATCC 700388 / DSM 13276 / CIP 106301) - 6 TMS

1.C.131.2.2  Uncharacterized protein of 978 aas and 4 - 6 TMSs. May be a pore-forming toxin (Durand et al. 2014).
  Example: UP of Variovorax paradoxus [Proteobacteria]
  Protein: E6VA88 - Uncharacterized protein - Variovorax paradoxus (strain EPS) - 4 TMS

1.C.131.2.3  Uncharacterized protein of 947 aas. This protein is 80% identical to a close homologue, shown to be a pore forming toxin, a T9SS effector, in Burkholderia thailandensis (Russell et al. 2014).
  Example: UP of Burkholderia pseudomallei [Proteobacteria]
  Protein: C5ZE66 - Putative uncharacterized protein - Burkholderia pseudomallei 1106b - 3 TMS